# Calcium dobesilate (INN)
KEGG drug D07427
Also called: Doxium (TN)

Properties:
* Formula: (C6H5O5S)2. Ca
* Exact mass: 417.9341
* Mol weight: 418.41

Efficacy:
* Vascular protectant

Classification:
* Anatomical Therapeutic Chemical (ATC) classification > C CARDIOVASCULAR SYSTEM > C05 VASOPROTECTIVES > C05B ANTIVARICOSE THERAPY > C05BX Other sclerosing agents > C05BX01 Calcium dobesilate

Comment:
* ATC code: C05BX01

Cross-references:
* CAS: 20123-80-2
* PubChem: 51091760
* LigandBox: D07427
* NIKKAJI: J11.003E
